Equation: L-ornithine(out) + ATP + H2O = L-ornithine(in) + ADP + phosphate + H(+)
Left side:
- L-ornithine [L-ornithinium(1+)] (outside): CHEBI:46911; formula C5H13N2O2, charge 1; SMILES [NH3+]CCC[C@H]([NH3+])C(=O)[O-]
- ATP [ATP(4−)]: CHEBI:30616; formula C10H12N5O13P3, charge -4; SMILES Nc1ncnc2c1ncn2[C@@H]1O[C@H](COP(=O)([O-])OP(=O)([O-])OP(=O)([O-])[O-])[C@@H](O)[C@H]1O
- H2O [water]: CHEBI:15377; formula H2O, charge 0; SMILES O
Right side:
- L-ornithine [L-ornithinium(1+)] (inside): CHEBI:46911; formula C5H13N2O2, charge 1; SMILES [NH3+]CCC[C@H]([NH3+])C(=O)[O-]
- ADP [ADP(3−)]: CHEBI:456216; formula C10H12N5O10P2, charge -3; SMILES Nc1ncnc2c1ncn2[C@@H]1O[C@H](COP(=O)([O-])OP(=O)([O-])[O-])[C@@H](O)[C@H]1O
- phosphate [hydrogenphosphate]: CHEBI:43474; formula HO4P, charge -2; SMILES O=P([O-])([O-])O
- H(+) [hydron]: CHEBI:15378; formula H, charge 1; SMILES [H+]
Reaction SMILES (left to right): [NH3+]CCC[C@H]([NH3+])C(=O)[O-].NC1=NC=NC2=C1N=CN2[C@@H]1O[C@H](COP(=O)([O-])OP(=O)([O-])OP(=O)([O-])[O-])[C@@H](O)[C@H]1O.[H]O[H]>>[NH3+]CCC[C@H]([NH3+])C(=O)[O-].NC1=NC=NC2=C1N=CN2[C@@H]1O[C@H](COP(=O)([O-])OP(=O)([O-])[O-])[C@@H](O)[C@H]1O.O=P([O-])([O-])O.[H+]
Status: approved, transport across a membrane, chemically balanced.
Specific form of: a polar amino acid(out) + ATP + H2O = a polar amino acid(in) + ADP + phosphate + H(+) (RHEA:14673)

Enzymes curated in Swiss-Prot (2 proteins, 2 organisms):
- Escherichia coli (strain K12): hisP (P07109; physiological direction left-to-right; by similarity)
- Salmonella typhimurium (strain LT2 / SGSC1412 / ATCC 700720): hisP (P02915; physiological direction left-to-right; curator inference; PMID:24021237)

Enzyme classification: EC 7.4.2.1, ABC-type polar-amino-acid transporter
Gene Ontology function: GO:0015426 ATPase-coupled polar amino acid-transporter activity
Cross-references: EcoCyc ABC-37-RXN; MetaCyc ABC-37-RXN
Rhea entry RHEA:29883.
